Pentachlorophenol
Gallus gallus, Comparative Toxicogenomics Database, MeSH D010416

Pentachlorophenol binds to protein:
- TTR (PMID 12581883)

Interactions in context:
- Pentachlorophenol inhibits the reaction [Triiodothyronine metabolite binds to TTR protein] (PMID 12581883)

Effects on cell and tissue processes:
- Pentachlorophenol inhibits the reaction [OVAL protein results in increased immunoglobulin production] (PMID 24051191)
